An enzyme

[Reaction]
- L-fuculose 1-phosphate = glycerone phosphate + (S)-lactaldehyde

[Reactions in KEGG]
- D-Ribulose 1-phosphate <=> Glycerone phosphate + Glycolaldehyde (R12696)
- L-Fuculose 1-phosphate <=> Glycerone phosphate + (S)-Lactaldehyde (R02262)

[Substrates]
- L-fuculose 1-phosphate

[Products]
- glycerone phosphate; (S)-lactaldehyde

[Pathways]
- Pentose and glucuronate interconversions (map00040)
- Fructose and mannose metabolism (map00051)
- Metabolic pathways (map01100)
- Microbial metabolism in diverse environments (map01120)

The enzyme described above: L-fuculose-phosphate aldolase
EC 4.1.2.17
Class: Lyases > Carbon-carbon lyases > Aldehyde-lyases
Systematic name: L-fuculose-1-phosphate (S)-lactaldehyde-lyase (glycerone-phosphate-forming)
Also called: L-fuculose 1-phosphate aldolase; fuculose aldolase; L-fuculose-1-phosphate lactaldehyde-lyase

[Orthologs]
- L-fuculose-phosphate aldolase (fucA, K01628): E. coli fucA

[History]
- EC 4.1.2.17 created 1965

[References]
- Ghalambor MA and Heath EC. The biosynthesis of cell wall lipopolysaccharide in Escherichia coli. IV. Purification and properties of cytidine monophosphate 3-deoxy-d-manno-octulosonate synthetase. J Biol Chem 241:3216-21 (1966) PMID:5330266
- Dreyer MK and Schulz GE. The spatial structure of the class II L-fuculose-1-phosphate aldolase from Escherichia coli. J Mol Biol 231:549-53 (1993) PMID:8515438
- Dreyer MK and Schulz GE. Catalytic mechanism of the metal-dependent fuculose aldolase from Escherichia coli as derived from the structure. J Mol Biol 259:458-66 (1996) PMID:8676381
